Pathway figure: The role of Wnt5a-Ror2 signaling in osteoclast differentiation
Paper: Non-canonical Wnt signals regulate cytoskeletal remodeling in osteoclasts. Shunsuke Uehara, et al. Cell Mol Life Sci. 2018;75(20):3683-3692. PMC6154041, F3
Automatic matches of the figure's words to Homo sapiens gene names (unchecked): WNT5A, ROR2, RHO, PKN3, JUN, SP1
Automatic matches of the figure's words to Mus musculus gene names (unchecked): Wnt5a, Ror2, Rho, Pkn3, Src, Jun, Sp1

Caption: a The role of Wnt5a-Ror2 signaling in osteoclast differentiation. Wnt5a-Ror2 signaling increases the expression of RANK in osteoclast precursor cells through the activation of JNK, thereby promoting osteoclast differentiation. b Role of Wnt5a-Ror2 signaling in osteoclast function. Wnt5a-Ror2 signaling activates Rho and then promotes the activity of c-Src in a Pkn3-dependent manner. This signaling pathway enhances the bone-resorbing activity of osteoclasts
